Compound: 5-(L-Alanin-3-yl)-2-hydroxy-cis,cis-muconate 6-semialdehyde
KEGG compound C04797
Also called: (2E,4Z,7S)-7-Amino-5-formyl-2-hydroxyocta-2,4-dienedioic acid

## Properties
Formula: C9H11NO6
Exact mass: 229.0586
Mol weight: 229.19

## Reactions
3,4-Dihydroxy-L-phenylalanine + Oxygen <=> 5-(L-Alanin-3-yl)-2-hydroxy-cis,cis-muconate 6-semialdehyde (R02076, EC 1.13.11.30)
Stizolobinate + NADH + H+ <=> 5-(L-Alanin-3-yl)-2-hydroxy-cis,cis-muconate 6-semialdehyde + NAD+ (R04600, EC 1.13.11.30)
Stizolobinate + NADPH + H+ <=> 5-(L-Alanin-3-yl)-2-hydroxy-cis,cis-muconate 6-semialdehyde + NADP+ (R04601, EC 1.13.11.30)

## Pathways
Tyrosine metabolism (map00350)

## Classification
Lipids > FA  Fatty acyls > FA01 Fatty Acids and Conjugates > FA0117 Dicarboxylic acids

## Cross-references
PubChem: 7359
ChEBI: 17671
LIPIDMAPS: LMFA01170073
J-GLOBAL: J2.751.703J
